EIF4EBP1 (eukaryotic translation initiation factor 4E binding protein 1)
Signalling relations curated in SPIKE. Organism: Homo sapiens.

Member of: eIF4E:4E-BP (complex)
Upstream: ATM regulates (effect not stated) EIF4EBP1 by phosphorylation [Matsuoka 2007, PMID 17525332]
Upstream: CASP3 inhibits (-) EIF4EBP1 by proteolytic processing [Bushell 2000, PMID 10672017]
Upstream: MTOR inhibits (-) EIF4EBP1 by phosphorylation [Altomare 2005, PMID 16288292]
Upstream: FOXO1 activates (+) EIF4EBP1 by transcription regulation [ 2009, PMID 19676152]
Upstream: ATM activates (+) EIF4EBP1 by phosphorylation. S111 [Yang 2000, PMID 11146653]
Upstream: p38 activates (+) EIF4EBP1 by phosphorylation [Harper SJ 2001, PMID 11369511]
Downstream: EIF4EBP1 activates (+) protein translation [Bushell 2000, PMID 10672017]
Downstream: EIF4EBP1 inhibits (-) EIF4E by physical interaction [Yang 2000, PMID 11146653] [Findlay 2005, PMID 15661536]
Interacts with: UBAC1 (Y2H) [PMID 17145710, 17353931]; EIF4E (IP) [PMID 7935836, 12105188, 15550948, 16189514, 17353931]; EIF4E2 (Y2H) [PMID 17145710]; HSP90AB1 (IP) [PMID 19375531]; RPTOR [PMID 18337751]; EID1 (Y2H) [PMID 17145710]; MVD (IP) [PMID 16169070]